A lipid-related gene of Rattus norvegicus (LIPID MAPS Proteome Database).

EC Number: 1.14.-.-
Summary: human homolog is a member of a sphingolipid delta 4-desaturase enzyme family [RGD, Feb 2006]
Function: Has sphingolipid-delta-4-desaturase activity. Converts D-erythro-sphinganine to D-erythro-sphingosine (E-sphing-4-enine) (By similarity)
Ptm: Myristoylation can target the enzyme to the mitochondria leading to an increase in ceramide levels
Similarity: Belongs to the fatty acid desaturase family. DEGS subfamily
Subcellular Location: Mitochondrion. Endoplasmic reticulum membrane {ECO:0000250}; Multi-pass membrane protein .
KEGG pathways: Ceramide biosynthesis; Metabolic pathways; Sphingolipid metabolism; Sphingosine biosynthesis
Reactome pathways: Metabolism; Metabolism of lipids and lipoproteins; Sphingolipid de novo biosynthesis; Sphingolipid metabolism
GO function: oxidoreductase activity, acting on paired donors, with incorporation or reduction of molecular oxygen (IEA)
GO process: fatty acid biosynthetic process (IEA); sphingolipid biosynthetic process (IEA)
GO component: endoplasmic reticulum (IEA); integral component of membrane (IEA); mitochondrion (IEA)
Domains: Fatty acid desaturase, type 1; Sphingolipid delta4-desaturase; Sphingolipid delta4-desaturase, N-terminal

This is Degs1, delta(4)-desaturase, sphingolipid 1 (Rattus norvegicus).